DLST (Homo sapiens): relations recorded in KEGG
Pathway Commons derived these pairs by rule from the database's reactions. Any PMIDs belong to those reactions, and may not test the pair.

DLST catalyses a step that follows the step catalysed by ACAA1; ACOT4; AWAT2; CHAT; CPT1A; CPT1B; CPT1C; CPT2 [PMID 1542694]; ELOVL6; GCAT [PMID 1542694, 2263504, 10712613]; GNPAT; GNPNAT1; LPCAT3; LPGAT1; MBOAT1; MBOAT7; NIT2; SOAT1; TAFAZZIN.
DLST catalyses a step that precedes the step catalysed by AACS; AASDHPPT; ACAA1; AWAT2; BBOX1; CPT1A; CPT1B; CPT1C; CPT2; ELOVL6; GCAT [PMID 1542694, 2263504]; GCDH [PMID 2188967, 9727038, 11752427, 15274622, 15946682, 18775954]; L2HGDH; PLOD1; PLOD2; PLOD3; SOAT1; TMLHE.